Protein: Tnni3 (troponin I3, cardiac type)
Species: Rattus norvegicus
Database: PhosphoSitePlus regulatory sites
Protein type: Actin-binding; Motility/polarity/chemotaxis; Motor
UniProt: P23693

Modified sites with a known effect (6):
- S23 phosphorylation: PAPVRRRsSANYRAY | domain Troponin-I_N | function: protein conformation; activity, inhibited | process: cell motility, altered; cytoskeletal reorganization | note: heart contractility and relaxation; regulates cardiac contractile function | PMID 16236710; 16936010; 18550549; 28587770
- S24 phosphorylation: APVRRRSsANYRAYA | domain Troponin-I_N | function: protein conformation; activity, inhibited | process: cell motility, altered; cytoskeletal reorganization | note: heart contractility and relaxation; regulates cardiac contractile function | PMID 16236710; 16936010; 18550549; 28587770
- S43 phosphorylation: AKKKSKIsASRKLQL | process: cell motility, altered | note: heart contractility and relaxation | PMID 16936010
- S45 phosphorylation: KKSKISAsRKLQLKT | process: cell motility, altered | note: heart contractility and relaxation | PMID 16936010
- T144 phosphorylation: RGKFKRPtLRRVRIS | domain Troponin | function: activity, inhibited | process: cytoskeletal reorganization | note: increased myofilament Ca2+ sensitivity; regulates cardiac contractile function; acute acceleration of relaxation | PMID 16236710; 18550549; 30844361
- S151 phosphorylation: TLRRVRIsADAMMQA | domain Troponin | function: molecular association, regulation; protein conformation | protein binding: TNNC1 (induced) | note: sensitizes structural changes to Ca2+ | PMID 20540949
